Relations of Homo sapiens KRTAP19-6 in Comparative Toxicogenomics Database, through Pathway Commons

KRTAP19-6 is affected by benzo[a]pyrene [PMID 27901495].